Schematic shows the potential role of epigenetic mechanism that may be involved in manganese induced chronic neurotoxic effects and in pathology of Parkinson's disease
Potential Role of Epigenetic Mechanism in Manganese Induced Neurotoxicity. Prashant Tarale, et al. Biomed Res Int. 2016;2016:2548792. PMC4899583, F3

Schematic shows the potential role of epigenetic mechanism that may be involved in manganese induced chronic neurotoxic effects and in pathology of Parkinson's disease. The steady state level of Mn transporter (DMT1) is maintained by PARK2/parkin ubiquitin E3-ligase. miR-34b/c regulates the expression of PARK2. Loss of its expression can make the cells susceptible to elevated uptake of Mn. DJ1 works as an oxidative stress sensor which is again regulated by miR-34b/c; hence deregulation in miR-34b/c expression can make the cell vulnerable to oxidative stress. Mn induced oxidative stress causes the overexpression of α-synuclein via ERK/MAPK pathway or through epigenetic alteration in miR-7/miR-153 expression which regulates α-syn gene. Oxidative stress may also cause the hypomethylation of CpG islands at intron 1 of SNCA gene resulting in α-synuclein overexpression. Expression of α-synuclein is regulated by fibroblast growth factor 20 (FGF20) which is in turn regulated by miR-433. The single nucleotide polymorphism (SNP) at binding site of miR-433 disturbs epigenetic regulation of FGF20 causing α-synuclein overexpression. α-Synuclein under the influence of oxidative stress can form α-syn oligomers which leads to Golgi complex fragmentation and subsequent impairment in dopamine transporter biosynthesis and trafficking. α-Synuclein at cytoplasm binds to antiapoptotic 14-3-3, making proapoptotic BAD cause mitochondrial impairment. α-Synuclein is reported to sequester DNMT1 in cytoplasm which results in global hypomethylation of genes including those associated with Parkinson's disease (SNCA, PARK2, etc.). α-Synuclein expressed at physiological level is supposed to participate in cell survival via regulating proapoptotic PKCδ expression through epigenetic mechanism. α-Synuclein at nucleus binds to histone proteins and inhibits activity of histone acetyltransferase, causing deregulation of PKCδ expression. The inhibition of PKCδ expression resulted in DNA fragmentation followed by apoptotic cell death.

Text mining of the figure suggests these Homo sapiens genes: SNCA, FGF20, BAD
